Relations of Homo sapiens MNS1 in Comparative Toxicogenomics Database, through Pathway Commons
Gene-to-gene relations here were derived automatically, often by joining two papers through a shared chemical. They need not mean that one gene acts on the other.

MNS1 has its expression controlled by NOG [PMID 27188386].
MNS1 is affected by (-)-epigallocatechin 3-gallate [PMID 22079256]; 17beta-estradiol [PMID 20106945]; 2,3,7,8-tetrachlorodibenzodioxine [PMID 20106945, 21632981, 29704546, 32109520]; CGP 52608 [PMID 28238834]; CH-223191 [PMID 29704546]; Copper [PMID 20971185]; Licochalcone B [PMID 33647349]; N(alpha)-methyl-L-tryptophan [PMID 31054353]; N-Nitrosopyrrolidine [PMID 32234424]; aflatoxin B1 [PMID 20106945, 27153756]; all-trans-retinoic acid [PMID 33167477]; aristolochic acid A [PMID 33212167]; azathioprine [PMID 22623647]; benzo[a]pyrene [PMID 21632981, 32234424]; benzo[a]pyrene diol epoxide I [PMID 20382639]; bis(2-chloroethyl) sulfide [PMID 25102026]; bisphenol A [PMID 28505145, 31601247]; calcitriol [PMID 21592394]; cisplatin [PMID 27594783]; copper(II) sulfate [PMID 19549813]; coumestrol [PMID 19167446]; cyclosporin A [PMID 20106945, 21632981, 25562108, 27989131]; cylindrospermopsin [PMID 24921660]; dioxygen [PMID 26516004]; dorsomorphin [PMID 27188386].
MNS1 is affected by entinostat [PMID 26272509, 27188386]; ethyl methanesulfonate [PMID 23649840]; folic acid [PMID 24657277]; methotrexate [PMID 24657277]; methyl methanesulfonate [PMID 23649840, 26011545]; methylmercury chloride [PMID 28001369]; nickel sulfate [PMID 22714537]; oxaliplatin [PMID 16510598]; perfluorooctanoic acid [PMID 36326898]; phenethyl isothiocyanate [PMID 26678675]; potassium chromate [PMID 22079256]; propanal [PMID 26079696]; quercetin [PMID 21632981]; silicon dioxide [PMID 25895662]; sodium arsenite [PMID 22714537, 29301061, 29361514]; sulforaphane [PMID 26833863]; testosterone [PMID 21592394]; trichostatin A [PMID 24935251, 26272509, 27188386]; valproic acid [PMID 23179753, 24383497, 24935251, 25979313, 26272509, 27188386 and 1 more]; vorinostat [PMID 27188386].
MNS1 is in a complex with RORA.